ganglioside GM1 (cpd41117) in ModelSEED biochemistry

formula C41H66N3O31R2, charge -1; SMILES *C(=O)N[C@@H](CO[C@@H]1O[C@H](CO)[C@@H](O[C@@H]2O[C@H](CO)[C@H](O[C@@H]3O[C@H](CO)[C@H](O)[C@H](O[C@@H]4O[C@H](CO)[C@H](O)[C@H](O)[C@H]4O)[C@H]3NC(C)=O)[C@H](O[C@]3(C(=O)[O-])C[C@H](O)[C@@H](NC(C)=O)[C@H]([C@H](O)[C@H](O)CO)O3)[C@H]2O)[C@H](O)[C@H]1O)[C@@H](*)O

Synonyms: alpha-Neu5Ac-(2->3)-[beta-D-Gal-(1->3)-beta-D-GalNAc-(1->4)]-beta-D-Gal-(1->4)-beta-D-Glc-(1<->1')-Cer(1-); beta-D-galactosyl-(1->3)-N-acetyl-beta-D-galactosaminyl-(1->4)-[alpha-N-acetylneuraminosyl-(2->3)]-beta-D-galactosyl-(1->4)-beta-D-glucosyl-(1<->1')-ceramide(1-)

ChEBI 82639

Formed in:
- H2O + ganglioside GD1a <=> Neu5Ac + ganglioside GM1 (rxn52519)
- H2O + ganglioside GD1b <=> Neu5Ac + ganglioside GM1 (rxn52524)
- UDP-D-galactopyranose + ganglioside GM2 <=> UDP + H+ + ganglioside GM1 (rxn52589)
Consumed in:
- H2O + ganglioside GM1 <=> Neu5Ac + ganglioside GA1 (rxn52523)
- CMP-N-acetylneuraminate + ganglioside GM1 <=> CMP + H+ + ganglioside GD1a (rxn52585)
- GDP-beta-L-fucose + ganglioside GM1 <=> GDP + H+ + ganglioside Fuc-GM1 (rxn52592)
- H2O + ganglioside GM1 <=> beta-D-Gal-(1->3)-beta-D-GalNAc-(1->4)-[alpha-Neu5Ac-(2->3)]-beta-D-Gal-(1->4)-D-Glc + an N-acyl-sphingoid base (rxn55888)